receptor
Organism: Homo sapiens
Source: HGNC, functional category of intercellular communication

Members (1305):
AATK, ACKR1, ACKR2, ACKR3, ACKR4, ACVR1, ACVR1B, ACVR1C, ACVR2A, ACVR2B, ACVRL1, ADIPOR1, ADIPOR2, ADORA1, ADORA2A, ADORA2B, ADORA3, ADRA1A, ADRA1B, ADRA1D, ADRA2A, ADRA2B, ADRA2C, ADRB1, ADRB2, ADRB3, AGER, AGTR1, AGTR2, ALK, AMHR2, AVPR1A, AVPR1B, AVPR2, AXL, BDKRB1, BDKRB2, BMPR1A, BMPR1B, BMPR2, BRS3, BSG, BTN1A1, BTN2A1, BTN2A2, BTN2A3P, BTN3A1, BTN3A2, BTN3A3, BTNL10P
BTNL3, BTNL8, BTNL9, C3AR1, C5AR1, C5AR2, CALCR, CALCRL, CASR, CCKAR, CCKBR, CCR1, CCR10, CCR2, CCR3, CCR4, CCR5, CCR6, CCR7, CCR8, CCR9, CCRL2, CD14, CD163, CD163L1, CD207, CD209, CD22, CD27, CD33, CD36, CD40, CD68, CELSR1, CELSR2, CELSR3, CHRM1, CHRM2, CHRM3, CHRM4, CHRM5, CHRNA1, CHRNA10, CHRNA2, CHRNA3, CHRNA4, CHRNA5, CHRNA6, CHRNA7, CHRNA9
CHRNB1, CHRNB2, CHRNB3, CHRNB4, CHRND, CHRNE, CHRNG, CLEC7A, CNR1, CNR2, COLEC10, COLEC11, COLEC12, CRHR1, CRHR2, CSF1R, CX3CR1, CXCL16, CXCR1, CXCR2, CXCR3, CXCR4, CXCR5, CXCR6, CYSLTR1, CYSLTR2, DDR1, DDR2, DRD1, DRD2, DRD3, DRD4, DRD5, EDA2R, EDAR, EDNRA, EDNRB, EGFR, EMB, EPHA1, EPHA10, EPHA2, EPHA3, EPHA4, EPHA5, EPHA6, EPHA7, EPHA8, EPHB1, EPHB2
EPHB3, EPHB4, EPHB6, ERBB2, ERBB3, ERBB4, ERMAP, F2R, F2RL1, F2RL2, F2RL3, FAS, FFAR1, FFAR2, FFAR3, FFAR4, FGFR1, FGFR2, FGFR3, FGFR4, FLT1, FLT3, FLT4, FPR1, FPR2, FPR3, FSHR, FZD1, FZD10, FZD2, FZD3, FZD4, FZD5, FZD6, FZD7, FZD8, FZD9, GABBR1, GABBR2, GABRA1, GABRA2, GABRA3, GABRA4, GABRA5, GABRA6, GABRB1, GABRB2, GABRB3, GABRD, GABRE
GABRG1, GABRG2, GABRG3, GABRP, GABRQ, GABRR1, GABRR2, GABRR3, GALR1, GALR2, GALR3, GCGR, GHRHR, GHSR, GIPR, GLP1R, GLP2R, GLRA1, GLRA2, GLRA3, GLRB, GNRHR, GNRHR2, GPBAR1, GPER1, GPR101, GPR119, GPR12, GPR132, GPR135, GPR139, GPR141, GPR142, GPR146, GPR148, GPR149, GPR15, GPR150, GPR151, GPR152, GPR153, GPR156, GPR158, GPR160, GPR161, GPR162, GPR17, GPR171, GPR173, GPR174
GPR176, GPR179, GPR18, GPR182, GPR183, GPR19, GPR20, GPR21, GPR22, GPR25, GPR26, GPR27, GPR3, GPR31, GPR32, GPR33, GPR34, GPR35, GPR37, GPR37L1, GPR39, GPR4, GPR42, GPR45, GPR50, GPR52, GPR55, GPR6, GPR61, GPR62, GPR63, GPR65, GPR68, GPR75, GPR78, GPR82, GPR83, GPR84, GPR85, GPR87, GPR88, GPRC5A, GPRC5B, GPRC5C, GPRC5D, GPRC6A, GRIA1, GRIA2, GRIA3, GRIA4
GRID1, GRID2, GRIK1, GRIK2, GRIK3, GRIK4, GRIK5, GRIN1, GRIN2A, GRIN2B, GRIN2C, GRIN2D, GRIN3A, GRIN3B, GRM1, GRM2, GRM3, GRM4, GRM5, GRM6, GRM7, GRM8, GRPR, HCRTR1, HCRTR2, HJV, HRH1, HRH2, HRH3, HRH4, HTR1A, HTR1B, HTR1D, HTR1E, HTR1F, HTR2A, HTR2B, HTR2C, HTR3A, HTR3B, HTR3C, HTR3D, HTR3E, HTR4, HTR5A, HTR6, HTR7, IFNAR1, IFNAR2, IFNGR1
IFNGR2, IFNLR1, IGF1R, IL10RA, IL10RB, IL11RA, IL12RB1, IL12RB2, IL13RA1, IL13RA2, IL15RA, IL17RA, IL17RB, IL17RC, IL17RD, IL17RE, IL18R1, IL18RAP, IL1R1, IL1R2, IL1RAP, IL1RAPL1, IL1RAPL2, IL1RL1, IL1RL2, IL20RA, IL20RB, IL21R, IL22RA1, IL22RA2, IL27RA, IL2RA, IL2RB, IL2RG, IL31RA, IL3RA, IL4R, IL5RA, IL6R, IL6ST, IL7R, IL9R, INSR, INSRR, KDR, KIR2DL1, KIR2DL2, KIR2DL3, KIR2DL4, KIR2DL5A
KIR2DL5B, KIR2DS1, KIR2DS2, KIR2DS3, KIR2DS4, KIR2DS5, KIR3DL1, KIR3DL2, KIR3DL3, KIR3DS1, KIR3DX1, KISS1R, KIT, KLRB1, KLRC1, KLRC2, KLRC3, KLRC4, KLRD1, KLRF1, KLRF2, KLRG1, KLRG2, KLRK1, LDLR, LGR4, LGR5, LGR6, LHCGR, LILRA1, LILRA2, LILRA3, LILRA4, LILRA5, LILRA6, LILRB1, LILRB2, LILRB3, LILRB4, LILRB5, LMTK2, LMTK3, LPAR1, LPAR2, LPAR3, LPAR4, LPAR5, LPAR6, LRP1, LRP10
LRP11, LRP12, LRP1B, LRP2, LRP3, LRP4, LRP5, LRP6, LRP8, LTB4R, LTB4R2, LTBR, LTK, LY75, MARCO, MAS1, MAS1L, MBL2, MC1R, MC2R, MC3R, MC4R, MC5R, MCHR1, MCHR2, MEGF10, MERTK, MET, MLNR, MOG, MRC1, MRGPRD, MRGPRE, MRGPRF, MRGPRG, MRGPRX1, MRGPRX2, MRGPRX3, MRGPRX4, MSR1, MST1R, MTNR1A, MTNR1B, MUSK, NGFR, NMBR, NMUR1, NMUR2, NOTCH1, NOTCH2
NOTCH3, NOTCH4, NPTN, NTRK1, NTRK2, NTRK3, NTSR1, NTSR2, OLR1, OPN1LW, OPN1MW, OPN1MW2, OPN1MW3, OPN1SW, OPN3, OPN4, OPN5, OPRD1, OPRK1, OPRL1, OPRM1, OR10A2, OR10A3, OR10A4, OR10A5, OR10A6, OR10A7, OR10AC1, OR10AD1, OR10AG1, OR10C1, OR10D3, OR10D4P, OR10G2, OR10G3, OR10G4, OR10G6, OR10G7, OR10G8, OR10G9, OR10H1, OR10H2, OR10H3, OR10H4, OR10H5, OR10J1, OR10J3, OR10J4, OR10J5, OR10J6P
OR10K1, OR10K2, OR10P1, OR10Q1, OR10R2, OR10S1, OR10T2, OR10V1, OR10W1, OR10X1, OR10Z1, OR11A1, OR11G2, OR11H1, OR11H12, OR11H2, OR11H4, OR11H6, OR11H7, OR11L1, OR12D1, OR12D2, OR12D3, OR13A1, OR13C2, OR13C3, OR13C4, OR13C5, OR13C6P, OR13C7, OR13C8, OR13C9, OR13D1, OR13F1, OR13G1, OR13H1, OR13J1, OR14A16, OR14A2, OR14C36, OR14I1, OR14J1, OR14K1, OR14L1, OR1A1, OR1A2, OR1B1, OR1C1, OR1D2, OR1D4
OR1D5, OR1E1, OR1E2, OR1E3, OR1F1, OR1F12P, OR1F2P, OR1G1, OR1I1, OR1J1, OR1J2, OR1J4, OR1K1, OR1L1, OR1L3, OR1L4, OR1L6, OR1L8, OR1M1, OR1N1, OR1N2, OR1P1, OR1Q1, OR1S1, OR1S2, OR2A1, OR2A12, OR2A14, OR2A2, OR2A25, OR2A4, OR2A5, OR2A7, OR2AE1, OR2AG1, OR2AG2, OR2AJ1, OR2AK2, OR2AP1, OR2AT4, OR2B11, OR2B2, OR2B3, OR2B6, OR2B8, OR2C1, OR2C3, OR2D2, OR2D3, OR2F1
OR2F2, OR2G2, OR2G3, OR2G6, OR2H1, OR2H2, OR2I1, OR2J1, OR2J2, OR2J3, OR2K2, OR2L13, OR2L2, OR2L3, OR2L5, OR2L8, OR2M2, OR2M3, OR2M4, OR2M5, OR2M7, OR2S2, OR2T1, OR2T10, OR2T11, OR2T12, OR2T2, OR2T27, OR2T29, OR2T3, OR2T33, OR2T34, OR2T35, OR2T4, OR2T5, OR2T6, OR2T7, OR2T8, OR2V1, OR2V2, OR2W1, OR2W3, OR2W5P, OR2W6P, OR2Y1, OR2Z1, OR3A1, OR3A2, OR3A3, OR3A4P
OR4A15, OR4A16, OR4A47, OR4A4P, OR4A5, OR4A8, OR4B1, OR4C11, OR4C12, OR4C13, OR4C15, OR4C16, OR4C3, OR4C45, OR4C46, OR4C5, OR4C6, OR4D1, OR4D10, OR4D11, OR4D2, OR4D5, OR4D6, OR4D9, OR4E1, OR4E2, OR4F15, OR4F17, OR4F21, OR4F3, OR4F4, OR4F5, OR4F6, OR4K1, OR4K13, OR4K14, OR4K15, OR4K17, OR4K2, OR4K3, OR4K5, OR4L1, OR4M1, OR4M2, OR4M2B, OR4N2, OR4N4, OR4N4C, OR4N5, OR4P4
OR4Q2, OR4Q3, OR4S1, OR4S2, OR4X1, OR4X2, OR51A2, OR51A4, OR51A7, OR51B2, OR51B4, OR51B5, OR51B6, OR51D1, OR51E1, OR51E2, OR51F1, OR51F2, OR51G1, OR51G2, OR51H1, OR51I1, OR51I2, OR51J1, OR51L1, OR51M1, OR51Q1, OR51S1, OR51T1, OR51V1, OR52A1, OR52A4P, OR52A5, OR52B2, OR52B4, OR52B6, OR52D1, OR52E1, OR52E2, OR52E4, OR52E5, OR52E6, OR52E8, OR52H1, OR52I1, OR52I2, OR52J3, OR52K1, OR52K2, OR52L1
OR52L2P, OR52M1, OR52N1, OR52N2, OR52N4, OR52N5, OR52P1, OR52R1, OR52W1, OR52Z1P, OR56A1, OR56A3, OR56A4, OR56A5, OR56B1, OR56B2, OR56B4, OR5A1, OR5A2, OR5AC1, OR5AC2, OR5AK2, OR5AK3P, OR5AL1, OR5AN1, OR5AP2, OR5AR1, OR5AS1, OR5AU1, OR5B12, OR5B17, OR5B2, OR5B21, OR5B3, OR5C1, OR5D13, OR5D14, OR5D16, OR5D18, OR5F1, OR5G3, OR5H1, OR5H14, OR5H15, OR5H2, OR5H6, OR5H8, OR5I1, OR5J2, OR5K1
OR5K2, OR5K3, OR5K4, OR5L1, OR5L2, OR5M1, OR5M10, OR5M11, OR5M3, OR5M8, OR5M9, OR5P2, OR5P3, OR5T1, OR5T2, OR5T3, OR5V1, OR5W2, OR6A2, OR6B1, OR6B2, OR6B3, OR6C1, OR6C2, OR6C3, OR6C4, OR6C6, OR6C65, OR6C68, OR6C70, OR6C74, OR6C75, OR6C76, OR6F1, OR6J1, OR6K2, OR6K3, OR6K6, OR6M1, OR6N1, OR6N2, OR6P1, OR6Q1, OR6S1, OR6T1, OR6V1, OR6X1, OR6Y1, OR7A10, OR7A17
OR7A2P, OR7A5, OR7C1, OR7C2, OR7D2, OR7D4, OR7E24, OR7G1, OR7G2, OR7G3, OR8A1, OR8B12, OR8B2, OR8B3, OR8B4, OR8B8, OR8D1, OR8D2, OR8D4, OR8G1, OR8G2P, OR8G3, OR8G5, OR8H1, OR8H2, OR8H3, OR8I2, OR8J1, OR8J2, OR8J3, OR8K1, OR8K3, OR8K5, OR8S1, OR8U1, OR8U3, OR8U8, OR8U9, OR9A1P, OR9A2, OR9A4, OR9G1, OR9G4, OR9G9, OR9I1, OR9K2, OR9Q1, OR9Q2, OXER1, OXGR1
OXTR, P2RX1, P2RX2, P2RX3, P2RX4, P2RX5, P2RX6, P2RX7, P2RY1, P2RY10, P2RY11, P2RY12, P2RY13, P2RY14, P2RY2, P2RY4, P2RY6, P2RY8, PAQR4, PAQR5, PAQR6, PAQR7, PAQR8, PAQR9, PDGFRA, PDGFRB, PITPNM3, PLXNA1, PLXNA2, PLXNA3, PLXNA4, PLXNB1, PLXNB2, PLXNB3, PLXNC1, PLXND1, PRLHR, PROKR1, PROKR2, PTAFR, PTGDR, PTGDR2, PTGER1, PTGER2, PTGER3, PTGER4, PTGFR, PTGIR, PTH1R, PTH2R
PTK7, PTPRB, PTPRC, PTPRD, PTPRE, PTPRF, PTPRG, PTPRH, PTPRJ, PTPRK, PTPRM, PTPRN, PTPRO, PTPRQ, PTPRR, PTPRS, PTPRT, PTPRU, PTPRZ1, QRFPR, RAMP1, RAMP2, RAMP3, RELL1, RELL2, RELT, RET, RGMB, RGR, RHO, ROR1, ROR2, ROS1, RRH, RXFP1, RXFP2, RXFP3, RXFP4, RYK, S1PR1, S1PR2, S1PR3, S1PR4, S1PR5, SCARA5, SCARB1, SCARF1, SCARF2, SCTR, SFTPA1
SFTPA2, SFTPD, SIGIRR, SIGLEC1, SIGLEC10, SIGLEC11, SIGLEC12, SIGLEC14, SIGLEC15, SIGLEC16, SIGLEC5, SIGLEC6, SIGLEC9, SIGLECL1, SLITRK1, SLITRK2, SLITRK3, SLITRK4, SLITRK5, SLITRK6, SMO, SSTR1, SSTR2, SSTR3, SSTR4, SSTR5, STAB1, STAB2, STYK1, SUCNR1, TAAR1, TAAR2, TAAR3P, TAAR5, TAAR6, TAAR8, TAAR9, TACR1, TACR2, TACR3, TAS1R1, TAS1R2, TAS1R3, TAS2R1, TAS2R10, TAS2R13, TAS2R14, TAS2R16, TAS2R19, TAS2R20
TAS2R3, TAS2R30, TAS2R31, TAS2R33, TAS2R36, TAS2R38, TAS2R39, TAS2R4, TAS2R40, TAS2R41, TAS2R42, TAS2R43, TAS2R45, TAS2R46, TAS2R5, TAS2R50, TAS2R60, TAS2R7, TAS2R8, TAS2R9, TBXA2R, TEK, TGFBR1, TGFBR2, TIE1, TIRAP, TLR1, TLR10, TLR2, TLR3, TLR4, TLR5, TLR6, TLR7, TLR8, TLR9, TNFRSF10A, TNFRSF10B, TNFRSF10C, TNFRSF10D, TNFRSF11A, TNFRSF12A, TNFRSF13B, TNFRSF13C, TNFRSF14, TNFRSF17, TNFRSF18, TNFRSF19, TNFRSF1A, TNFRSF1B
TNFRSF21, TNFRSF25, TNFRSF4, TNFRSF8, TNFRSF9, TRA, TRAC, TRAJ3, TRAJ31, TRAJ42, TRAV1-1, TRAV1-2, TRAV10, TRAV12-1, TRAV12-2, TRAV12-3, TRAV13-1, TRAV13-2, TRAV14DV4, TRAV16, TRAV17, TRAV18, TRAV19, TRAV2, TRAV20, TRAV21, TRAV22, TRAV23DV6, TRAV24, TRAV25, TRAV26-1, TRAV26-2, TRAV27, TRAV29DV5, TRAV3, TRAV30, TRAV34, TRAV35, TRAV36DV7, TRAV38-1, TRAV38-2DV8, TRAV39, TRAV4, TRAV40, TRAV41, TRAV5, TRAV6, TRAV7, TRAV8-1, TRAV8-2
TRAV8-3, TRAV8-4, TRAV8-6, TRAV9-1, TRAV9-2, TRB, TRBC1, TRBC2, TRBD1, TRBJ1-1, TRBJ1-2, TRBJ1-3, TRBJ1-4, TRBJ1-5, TRBJ1-6, TRBJ2-1, TRBJ2-2, TRBJ2-3, TRBJ2-4, TRBJ2-5, TRBJ2-6, TRBJ2-7, TRBV10-1, TRBV10-2, TRBV10-3, TRBV11-1, TRBV11-2, TRBV11-3, TRBV12-3, TRBV12-4, TRBV12-5, TRBV13, TRBV14, TRBV16, TRBV17, TRBV18, TRBV19, TRBV2, TRBV20-1, TRBV23-1, TRBV24-1, TRBV25-1, TRBV27, TRBV28, TRBV29-1, TRBV3-1, TRBV30, TRBV4-1, TRBV4-2, TRBV4-3
TRBV5-1, TRBV5-3, TRBV5-4, TRBV5-5, TRBV5-6, TRBV5-7, TRBV5-8, TRBV6-1, TRBV6-2, TRBV6-3, TRBV6-4, TRBV6-5, TRBV6-6, TRBV6-7, TRBV6-8, TRBV6-9, TRBV7-1, TRBV7-2, TRBV7-3, TRBV7-4, TRBV7-6, TRBV7-7, TRBV7-8, TRBV7-9, TRBV9, TRDC, TRDD1, TRDJ1, TRDV1, TRDV2, TRDV3, TRGC1, TRGC2, TRGJ1, TRGV1, TRGV10, TRGV11, TRGV2, TRGV3, TRGV4, TRGV5, TRGV8, TRGV9, TRHR, TSHR, TYRO3, UTS2R, VLDLR, VN1R1, VN1R17P
VN1R2, VN1R3, VN1R4, VN1R5, XCR1